Acrolein (part 12 of 29)
Homo sapiens, Comparative Toxicogenomics Database, MeSH D000171

- [Acrolein co-treated with methacrylaldehyde co-treated with alpha-pinene co-treated with Ozone] results in increased oxidation of IFT122 mRNA (PMID 32699268)
- [Air Pollutants results in increased abundance of [Acrolein co-treated with methacrylaldehyde co-treated with alpha-pinene co-treated with Ozone]] which results in increased oxidation of IFT122 mRNA (PMID 32699268)
- [Acrolein co-treated with methacrylaldehyde co-treated with alpha-pinene co-treated with Ozone] results in increased expression of IFT80 mRNA (PMID 32699268)
- [Air Pollutants results in increased abundance of [Acrolein co-treated with methacrylaldehyde co-treated with alpha-pinene co-treated with Ozone]] which results in increased expression of IFT80 mRNA (PMID 32699268)
- [Acrolein co-treated with methacrylaldehyde co-treated with Ozone] results in increased oxidation of IGF2R mRNA (PMID 32845096)
- [Acrolein co-treated with methacrylaldehyde co-treated with alpha-pinene co-treated with Ozone] results in decreased expression of IGSF9 mRNA (PMID 32699268)
- [Acrolein co-treated with methacrylaldehyde co-treated with Ozone] results in decreased expression of IGSF9 mRNA (PMID 32845096)
- [Air Pollutants results in increased abundance of [Acrolein co-treated with methacrylaldehyde co-treated with alpha-pinene co-treated with Ozone]] which results in decreased expression of IGSF9 mRNA (PMID 32699268)
- [Acrolein co-treated with methacrylaldehyde co-treated with alpha-pinene co-treated with Ozone] results in decreased expression of and results in increased oxidation of IKBKB mRNA (PMID 32699268)
- [Air Pollutants results in increased abundance of [Acrolein co-treated with methacrylaldehyde co-treated with alpha-pinene co-treated with Ozone]] which results in decreased expression of and results in increased oxidation of IKBKB mRNA (PMID 32699268)
- [Acrolein co-treated with methacrylaldehyde co-treated with alpha-pinene co-treated with Ozone] results in increased oxidation of IKBKG mRNA (PMID 32699268)
- [Air Pollutants results in increased abundance of [Acrolein co-treated with methacrylaldehyde co-treated with alpha-pinene co-treated with Ozone]] which results in increased oxidation of IKBKG mRNA (PMID 32699268)
- [Acrolein co-treated with methacrylaldehyde co-treated with alpha-pinene co-treated with Ozone] results in decreased expression of IL17RC mRNA (PMID 32699268)
- [Air Pollutants results in increased abundance of [Acrolein co-treated with methacrylaldehyde co-treated with alpha-pinene co-treated with Ozone]] which results in decreased expression of IL17RC mRNA (PMID 32699268)
- 3-methyladenine promotes the reaction [[Acrolein co-treated with Lipopolysaccharides] results in increased expression of IL18 protein] (PMID 30205151)
- Acetylcysteine inhibits the reaction [[Acrolein co-treated with Lipopolysaccharides] results in increased expression of IL18 protein] (PMID 30205151)
- Acetylcysteine inhibits the reaction [Acrolein promotes the reaction [Lipopolysaccharides results in increased expression of IL18 protein]] (PMID 36055550)
- Acetylcysteine inhibits the reaction [Acrolein results in increased expression of IL18 protein] (PMID 36055550)
- Acetylcysteine inhibits the reaction [Lipopolysaccharides promotes the reaction [Acrolein results in increased expression of IL18 protein]] (PMID 36055550)
- [Acrolein co-treated with Lipopolysaccharides] results in increased expression of IL18 protein (PMID 30205151)
- Acrolein promotes the reaction [Lipopolysaccharides results in increased expression of IL18 protein] (PMID 36055550)
- belnacasan inhibits the reaction [[Acrolein co-treated with Lipopolysaccharides] results in increased expression of IL18 protein] (PMID 30205151)
- Lipopolysaccharides promotes the reaction [Acrolein results in increased expression of IL18 protein] (PMID 36055550)
- NLRP3 protein affects the reaction [[Acrolein co-treated with Lipopolysaccharides] results in increased expression of IL18 protein] (PMID 30205151)
- Rotenone promotes the reaction [[Acrolein co-treated with Lipopolysaccharides] results in increased cleavage of IL18 protein] (PMID 30205151)
- Rotenone promotes the reaction [[Acrolein co-treated with Lipopolysaccharides] results in increased expression of IL18 protein] (PMID 30205151)
- Sirolimus inhibits the reaction [[Acrolein co-treated with Lipopolysaccharides] results in increased expression of IL18 protein] (PMID 30205151)
- 3-methyladenine promotes the reaction [[Acrolein co-treated with Lipopolysaccharides] results in increased expression of IL1B protein] (PMID 30205151)
- 3-methyladenine promotes the reaction [Acrolein results in increased expression of IL1B protein] (PMID 34238121)
- Acetylcysteine inhibits the reaction [[Acrolein co-treated with Lipopolysaccharides] results in increased expression of IL1B protein] (PMID 30205151)
- Acetylcysteine inhibits the reaction [Acrolein promotes the reaction [Lipopolysaccharides results in increased expression of IL1B mRNA]] (PMID 36055550)
- Acetylcysteine inhibits the reaction [Acrolein promotes the reaction [Lipopolysaccharides results in increased expression of IL1B protein]] (PMID 36055550)
- Acetylcysteine inhibits the reaction [Acrolein results in increased expression of IL1B mRNA] (PMID 36055550)
- Acetylcysteine inhibits the reaction [Acrolein results in increased expression of IL1B protein] (PMID 34238121, 36055550)
- Acetylcysteine inhibits the reaction [Lipopolysaccharides promotes the reaction [Acrolein results in increased expression of IL1B mRNA]] (PMID 36055550)
- Acetylcysteine inhibits the reaction [Lipopolysaccharides promotes the reaction [Acrolein results in increased expression of IL1B protein]] (PMID 36055550)
- [Acrolein co-treated with Lipopolysaccharides] results in increased expression of IL1B protein (PMID 30205151)
- Acrolein promotes the reaction [Lipopolysaccharides results in increased expression of IL1B mRNA] (PMID 36055550)
- Acrolein promotes the reaction [Lipopolysaccharides results in increased expression of IL1B protein] (PMID 36055550)
- Apigenin analog inhibits the reaction [Acrolein promotes the reaction [Lipopolysaccharides results in increased expression of IL1B mRNA]] (PMID 36055550)
- Apigenin analog inhibits the reaction [Lipopolysaccharides promotes the reaction [Acrolein results in increased expression of IL1B mRNA]] (PMID 36055550)
- Apigenin inhibits the reaction [Acrolein promotes the reaction [Lipopolysaccharides results in increased expression of IL1B mRNA]] (PMID 36055550)
- Apigenin inhibits the reaction [Lipopolysaccharides promotes the reaction [Acrolein results in increased expression of IL1B mRNA]] (PMID 36055550)
- belnacasan inhibits the reaction [[Acrolein co-treated with Lipopolysaccharides] results in increased expression of IL1B protein] (PMID 30205151)
- Lipopolysaccharides promotes the reaction [Acrolein results in increased expression of IL1B mRNA] (PMID 36055550)
- Lipopolysaccharides promotes the reaction [Acrolein results in increased expression of IL1B protein] (PMID 36055550)
- NLRP3 protein affects the reaction [[Acrolein co-treated with Lipopolysaccharides] results in increased expression of IL1B protein] (PMID 30205151)
- NLRP3 protein affects the reaction [Acrolein results in increased expression of IL1B protein] (PMID 34238121)
- Rotenone promotes the reaction [[Acrolein co-treated with Lipopolysaccharides] results in increased expression of IL1B protein] (PMID 30205151)
- Sirolimus inhibits the reaction [[Acrolein co-treated with Lipopolysaccharides] results in increased expression of IL1B protein] (PMID 30205151)
- ST2825 inhibits the reaction [Acrolein results in increased expression of IL1B protein] (PMID 36055550)
- Acrolein inhibits the reaction [NFKB1 protein binds to IL2 promoter] (PMID 17491020)
- [Acrolein co-treated with methacrylaldehyde co-treated with alpha-pinene co-treated with Ozone] results in increased oxidation of IL20RB mRNA (PMID 32699268)
- [Air Pollutants results in increased abundance of [Acrolein co-treated with methacrylaldehyde co-treated with alpha-pinene co-treated with Ozone]] which results in increased oxidation of IL20RB mRNA (PMID 32699268)
- Acetylcysteine inhibits the reaction [Acrolein promotes the reaction [Lipopolysaccharides results in increased expression of IL6 mRNA]] (PMID 36055550)
- Acetylcysteine inhibits the reaction [Acrolein results in increased expression of IL6 mRNA] (PMID 36055550)
- Acetylcysteine inhibits the reaction [Lipopolysaccharides promotes the reaction [Acrolein results in increased expression of IL6 mRNA]] (PMID 36055550)
- [Acrolein co-treated with Formaldehyde co-treated with Ozone] results in increased expression of IL6 protein (PMID 16860297)
- Acrolein promotes the reaction [Lipopolysaccharides results in increased expression of IL6 mRNA] (PMID 36055550)
- Apigenin analog inhibits the reaction [Acrolein promotes the reaction [Lipopolysaccharides results in increased expression of IL6 mRNA]] (PMID 36055550)
- Apigenin analog inhibits the reaction [Lipopolysaccharides promotes the reaction [Acrolein results in increased expression of IL6 mRNA]] (PMID 36055550)
- Apigenin inhibits the reaction [Acrolein promotes the reaction [Lipopolysaccharides results in increased expression of IL6 mRNA]] (PMID 36055550)
- Apigenin inhibits the reaction [Lipopolysaccharides promotes the reaction [Acrolein results in increased expression of IL6 mRNA]] (PMID 36055550)
- Lipopolysaccharides promotes the reaction [Acrolein results in increased expression of IL6 mRNA] (PMID 36055550)
- Phenylbutyrates inhibits the reaction [Acrolein results in increased expression of IL6 mRNA] (PMID 18951912)
- ST2825 inhibits the reaction [Acrolein results in increased expression of IL6 protein] (PMID 36055550)
- [Acrolein co-treated with methacrylaldehyde co-treated with Ozone] results in increased oxidation of ILF3 mRNA (PMID 32845096)
- [Acrolein co-treated with methacrylaldehyde co-treated with alpha-pinene co-treated with Ozone] results in increased oxidation of ING5 mRNA (PMID 32699268)
- [Air Pollutants results in increased abundance of [Acrolein co-treated with methacrylaldehyde co-treated with alpha-pinene co-treated with Ozone]] which results in increased oxidation of ING5 mRNA (PMID 32699268)
- [Acrolein co-treated with methacrylaldehyde co-treated with alpha-pinene co-treated with Ozone] results in decreased expression of INHBA mRNA (PMID 32699268)
- [Air Pollutants results in increased abundance of [Acrolein co-treated with methacrylaldehyde co-treated with alpha-pinene co-treated with Ozone]] which results in decreased expression of INHBA mRNA (PMID 32699268)
- [Acrolein co-treated with methacrylaldehyde co-treated with Ozone] results in decreased expression of INO80 mRNA (PMID 32845096)
- [Acrolein co-treated with methacrylaldehyde co-treated with alpha-pinene co-treated with Ozone] results in increased expression of INPP1 mRNA (PMID 32699268)
- [Air Pollutants results in increased abundance of [Acrolein co-treated with methacrylaldehyde co-treated with alpha-pinene co-treated with Ozone]] which results in increased expression of INPP1 mRNA (PMID 32699268)
- [Acrolein co-treated with methacrylaldehyde co-treated with alpha-pinene co-treated with Ozone] results in increased oxidation of INPP5B mRNA (PMID 32699268)
- [Air Pollutants results in increased abundance of [Acrolein co-treated with methacrylaldehyde co-treated with alpha-pinene co-treated with Ozone]] which results in increased oxidation of INPP5B mRNA (PMID 32699268)
- [Acrolein co-treated with methacrylaldehyde co-treated with alpha-pinene co-treated with Ozone] results in increased oxidation of INTS10 mRNA (PMID 32699268)
- [Air Pollutants results in increased abundance of [Acrolein co-treated with methacrylaldehyde co-treated with alpha-pinene co-treated with Ozone]] which results in increased oxidation of INTS10 mRNA (PMID 32699268)
- [Acrolein co-treated with methacrylaldehyde co-treated with alpha-pinene co-treated with Ozone] results in increased oxidation of INTS11 mRNA (PMID 32699268)
- [Acrolein co-treated with methacrylaldehyde co-treated with Ozone] results in increased oxidation of INTS11 mRNA (PMID 32845096)
- [Air Pollutants results in increased abundance of [Acrolein co-treated with methacrylaldehyde co-treated with alpha-pinene co-treated with Ozone]] which results in increased oxidation of INTS11 mRNA (PMID 32699268)
- [Acrolein co-treated with methacrylaldehyde co-treated with alpha-pinene co-treated with Ozone] results in increased oxidation of INTS13 mRNA (PMID 32699268)
- [Air Pollutants results in increased abundance of [Acrolein co-treated with methacrylaldehyde co-treated with alpha-pinene co-treated with Ozone]] which results in increased oxidation of INTS13 mRNA (PMID 32699268)
- [Acrolein co-treated with methacrylaldehyde co-treated with alpha-pinene co-treated with Ozone] results in increased expression of and results in increased oxidation of INTS14 mRNA (PMID 32699268)
- [Air Pollutants results in increased abundance of [Acrolein co-treated with methacrylaldehyde co-treated with alpha-pinene co-treated with Ozone]] which results in increased expression of and results in increased oxidation of INTS14 mRNA (PMID 32699268)
- [Acrolein co-treated with methacrylaldehyde co-treated with alpha-pinene co-treated with Ozone] results in increased oxidation of INTS4 mRNA (PMID 32699268)
- [Air Pollutants results in increased abundance of [Acrolein co-treated with methacrylaldehyde co-treated with alpha-pinene co-treated with Ozone]] which results in increased oxidation of INTS4 mRNA (PMID 32699268)
- [Acrolein co-treated with methacrylaldehyde co-treated with alpha-pinene co-treated with Ozone] results in decreased expression of INTS6 mRNA (PMID 32699268)
- [Air Pollutants results in increased abundance of [Acrolein co-treated with methacrylaldehyde co-treated with alpha-pinene co-treated with Ozone]] which results in decreased expression of INTS6 mRNA (PMID 32699268)
- [Acrolein co-treated with methacrylaldehyde co-treated with alpha-pinene co-treated with Ozone] affects the expression of INTS8 mRNA (PMID 32699268)
- [Air Pollutants results in increased abundance of [Acrolein co-treated with methacrylaldehyde co-treated with alpha-pinene co-treated with Ozone]] which affects the expression of INTS8 mRNA (PMID 32699268)
- [Acrolein co-treated with methacrylaldehyde co-treated with alpha-pinene co-treated with Ozone] results in increased expression of IP6K1 mRNA (PMID 32699268)
- [Air Pollutants results in increased abundance of [Acrolein co-treated with methacrylaldehyde co-treated with alpha-pinene co-treated with Ozone]] which results in increased expression of IP6K1 mRNA (PMID 32699268)
- [Acrolein co-treated with methacrylaldehyde co-treated with alpha-pinene co-treated with Ozone] results in decreased expression of and results in increased oxidation of IPO5 mRNA (PMID 32699268)
- [Air Pollutants results in increased abundance of [Acrolein co-treated with methacrylaldehyde co-treated with alpha-pinene co-treated with Ozone]] which results in decreased expression of and results in increased oxidation of IPO5 mRNA (PMID 32699268)
- [Acrolein co-treated with methacrylaldehyde co-treated with alpha-pinene co-treated with Ozone] results in increased oxidation of IPO8 mRNA (PMID 32699268)
- [Acrolein co-treated with methacrylaldehyde co-treated with Ozone] results in increased oxidation of IPO8 mRNA (PMID 32845096)
- [Air Pollutants results in increased abundance of [Acrolein co-treated with methacrylaldehyde co-treated with alpha-pinene co-treated with Ozone]] which results in increased oxidation of IPO8 mRNA (PMID 32699268)
- [Acrolein co-treated with methacrylaldehyde co-treated with alpha-pinene co-treated with Ozone] results in increased expression of IQSEC1 mRNA (PMID 32699268)
- [Air Pollutants results in increased abundance of [Acrolein co-treated with methacrylaldehyde co-treated with alpha-pinene co-treated with Ozone]] which results in increased expression of IQSEC1 mRNA (PMID 32699268)
- [Acrolein co-treated with methacrylaldehyde co-treated with alpha-pinene co-treated with Ozone] results in increased expression of IRAK4 mRNA (PMID 32699268)
- [Air Pollutants results in increased abundance of [Acrolein co-treated with methacrylaldehyde co-treated with alpha-pinene co-treated with Ozone]] which results in increased expression of IRAK4 mRNA (PMID 32699268)
- [Acrolein co-treated with methacrylaldehyde co-treated with alpha-pinene co-treated with Ozone] results in increased oxidation of IREB2 mRNA (PMID 32699268)
- [Air Pollutants results in increased abundance of [Acrolein co-treated with methacrylaldehyde co-treated with alpha-pinene co-treated with Ozone]] which results in increased oxidation of IREB2 mRNA (PMID 32699268)
- [Acrolein co-treated with methacrylaldehyde co-treated with alpha-pinene co-treated with Ozone] results in increased expression of IRF3 mRNA (PMID 32699268)
- [Air Pollutants results in increased abundance of [Acrolein co-treated with methacrylaldehyde co-treated with alpha-pinene co-treated with Ozone]] which results in increased expression of IRF3 mRNA (PMID 32699268)
- [Acrolein co-treated with methacrylaldehyde co-treated with alpha-pinene co-treated with Ozone] results in decreased expression of IRGQ mRNA (PMID 32699268)
- [Air Pollutants results in increased abundance of [Acrolein co-treated with methacrylaldehyde co-treated with alpha-pinene co-treated with Ozone]] which results in decreased expression of IRGQ mRNA (PMID 32699268)
- [Acrolein co-treated with methacrylaldehyde co-treated with alpha-pinene co-treated with Ozone] results in increased oxidation of IRX4 mRNA (PMID 32699268)
- [Acrolein co-treated with methacrylaldehyde co-treated with Ozone] results in increased oxidation of IRX4 mRNA (PMID 32845096)
- [Air Pollutants results in increased abundance of [Acrolein co-treated with methacrylaldehyde co-treated with alpha-pinene co-treated with Ozone]] which results in increased oxidation of IRX4 mRNA (PMID 32699268)
- [Acrolein co-treated with methacrylaldehyde co-treated with alpha-pinene co-treated with Ozone] results in increased expression of and results in increased oxidation of IST1 mRNA (PMID 32699268)
- [Acrolein co-treated with methacrylaldehyde co-treated with Ozone] results in increased oxidation of IST1 mRNA (PMID 32845096)
- [Air Pollutants results in increased abundance of [Acrolein co-treated with methacrylaldehyde co-treated with alpha-pinene co-treated with Ozone]] which results in increased expression of and results in increased oxidation of IST1 mRNA (PMID 32699268)
- [Acrolein co-treated with methacrylaldehyde co-treated with alpha-pinene co-treated with Ozone] results in increased expression of ITGA10 mRNA (PMID 32699268)
- [Acrolein co-treated with methacrylaldehyde co-treated with Ozone] results in increased expression of ITGA10 mRNA (PMID 32845096)
- [Air Pollutants results in increased abundance of [Acrolein co-treated with methacrylaldehyde co-treated with alpha-pinene co-treated with Ozone]] which results in increased expression of ITGA10 mRNA (PMID 32699268)
- [Acrolein co-treated with methacrylaldehyde co-treated with alpha-pinene co-treated with Ozone] results in decreased expression of ITGA3 mRNA (PMID 32699268)
- [Air Pollutants results in increased abundance of [Acrolein co-treated with methacrylaldehyde co-treated with alpha-pinene co-treated with Ozone]] which results in decreased expression of ITGA3 mRNA (PMID 32699268)
- [Acrolein co-treated with methacrylaldehyde co-treated with alpha-pinene co-treated with Ozone] results in increased oxidation of ITGA6 mRNA (PMID 32699268)
- [Air Pollutants results in increased abundance of [Acrolein co-treated with methacrylaldehyde co-treated with alpha-pinene co-treated with Ozone]] which results in increased oxidation of ITGA6 mRNA (PMID 32699268)
- [Acrolein co-treated with methacrylaldehyde co-treated with alpha-pinene co-treated with Ozone] results in decreased expression of and results in increased oxidation of ITGAV mRNA (PMID 32699268)
- [Air Pollutants results in increased abundance of [Acrolein co-treated with methacrylaldehyde co-treated with alpha-pinene co-treated with Ozone]] which results in decreased expression of and results in increased oxidation of ITGAV mRNA (PMID 32699268)
- [Acrolein co-treated with methacrylaldehyde co-treated with alpha-pinene co-treated with Ozone] results in increased oxidation of ITGB2 mRNA (PMID 32699268)
- [Air Pollutants results in increased abundance of [Acrolein co-treated with methacrylaldehyde co-treated with alpha-pinene co-treated with Ozone]] which results in increased oxidation of ITGB2 mRNA (PMID 32699268)
- [Acrolein co-treated with methacrylaldehyde co-treated with alpha-pinene co-treated with Ozone] results in increased oxidation of ITGB4 mRNA (PMID 32699268)
- [Air Pollutants results in increased abundance of [Acrolein co-treated with methacrylaldehyde co-treated with alpha-pinene co-treated with Ozone]] which results in increased oxidation of ITGB4 mRNA (PMID 32699268)
- [Acrolein co-treated with methacrylaldehyde co-treated with alpha-pinene co-treated with Ozone] results in increased oxidation of ITGB5 mRNA (PMID 32699268)
- [Air Pollutants results in increased abundance of [Acrolein co-treated with methacrylaldehyde co-treated with alpha-pinene co-treated with Ozone]] which results in increased oxidation of ITGB5 mRNA (PMID 32699268)
- [Acrolein co-treated with methacrylaldehyde co-treated with alpha-pinene co-treated with Ozone] results in decreased expression of ITGB8 mRNA (PMID 32699268)
- [Air Pollutants results in increased abundance of [Acrolein co-treated with methacrylaldehyde co-treated with alpha-pinene co-treated with Ozone]] which results in decreased expression of ITGB8 mRNA (PMID 32699268)
- [Acrolein co-treated with methacrylaldehyde co-treated with Ozone] results in decreased expression of ITPA mRNA (PMID 32845096)
- [Acrolein co-treated with methacrylaldehyde co-treated with alpha-pinene co-treated with Ozone] results in decreased expression of ITPKB mRNA (PMID 32699268)
- [Air Pollutants results in increased abundance of [Acrolein co-treated with methacrylaldehyde co-treated with alpha-pinene co-treated with Ozone]] which results in decreased expression of ITPKB mRNA (PMID 32699268)
- [Acrolein co-treated with methacrylaldehyde co-treated with Ozone] results in increased expression of ITPR1 mRNA (PMID 32845096)
- [Acrolein co-treated with methacrylaldehyde co-treated with alpha-pinene co-treated with Ozone] results in decreased expression of ITPRIP mRNA (PMID 32699268)
- [Air Pollutants results in increased abundance of [Acrolein co-treated with methacrylaldehyde co-treated with alpha-pinene co-treated with Ozone]] which results in decreased expression of ITPRIP mRNA (PMID 32699268)
- [Acrolein co-treated with methacrylaldehyde co-treated with alpha-pinene co-treated with Ozone] results in decreased expression of ITPRIPL2 mRNA (PMID 32699268)
- [Air Pollutants results in increased abundance of [Acrolein co-treated with methacrylaldehyde co-treated with alpha-pinene co-treated with Ozone]] which results in decreased expression of ITPRIPL2 mRNA (PMID 32699268)
- [Acrolein co-treated with methacrylaldehyde co-treated with alpha-pinene co-treated with Ozone] results in decreased expression of JAG1 mRNA (PMID 32699268)
- [Air Pollutants results in increased abundance of [Acrolein co-treated with methacrylaldehyde co-treated with alpha-pinene co-treated with Ozone]] which results in decreased expression of JAG1 mRNA (PMID 32699268)
- [Acrolein co-treated with methacrylaldehyde co-treated with alpha-pinene co-treated with Ozone] results in increased oxidation of JMJD6 mRNA (PMID 32699268)
- [Acrolein co-treated with methacrylaldehyde co-treated with Ozone] results in increased oxidation of JMJD6 mRNA (PMID 32845096)
- [Air Pollutants results in increased abundance of [Acrolein co-treated with methacrylaldehyde co-treated with alpha-pinene co-treated with Ozone]] which results in increased oxidation of JMJD6 mRNA (PMID 32699268)
- [Acrolein co-treated with methacrylaldehyde co-treated with alpha-pinene co-treated with Ozone] results in increased oxidation of JRK mRNA (PMID 32699268)
- [Acrolein co-treated with methacrylaldehyde co-treated with Ozone] results in increased oxidation of JRK mRNA (PMID 32845096)
- [Air Pollutants results in increased abundance of [Acrolein co-treated with methacrylaldehyde co-treated with alpha-pinene co-treated with Ozone]] which results in increased oxidation of JRK mRNA (PMID 32699268)
- [Acrolein co-treated with methacrylaldehyde co-treated with alpha-pinene co-treated with Ozone] results in decreased expression of JUN mRNA (PMID 32699268)
- [Air Pollutants results in increased abundance of [Acrolein co-treated with methacrylaldehyde co-treated with alpha-pinene co-treated with Ozone]] which results in decreased expression of JUN mRNA (PMID 32699268)
- RTKI cpd inhibits the reaction [Acrolein results in increased phosphorylation of JUN protein] (PMID 11329622)
- [Acrolein co-treated with methacrylaldehyde co-treated with alpha-pinene co-treated with Ozone] results in decreased expression of KANK2 mRNA (PMID 32699268)
- [Air Pollutants results in increased abundance of [Acrolein co-treated with methacrylaldehyde co-treated with alpha-pinene co-treated with Ozone]] which results in decreased expression of KANK2 mRNA (PMID 32699268)
- [Acrolein co-treated with methacrylaldehyde co-treated with alpha-pinene co-treated with Ozone] results in decreased expression of KANSL2 mRNA (PMID 32699268)
- [Air Pollutants results in increased abundance of [Acrolein co-treated with methacrylaldehyde co-treated with alpha-pinene co-treated with Ozone]] which results in decreased expression of KANSL2 mRNA (PMID 32699268)
- [Acrolein co-treated with methacrylaldehyde co-treated with alpha-pinene co-treated with Ozone] results in increased oxidation of KAT5 mRNA (PMID 32699268)
- [Air Pollutants results in increased abundance of [Acrolein co-treated with methacrylaldehyde co-treated with alpha-pinene co-treated with Ozone]] which results in increased oxidation of KAT5 mRNA (PMID 32699268)
- [Acrolein co-treated with methacrylaldehyde co-treated with alpha-pinene co-treated with Ozone] results in decreased expression of and results in increased oxidation of KAT6A mRNA (PMID 32699268)
- [Air Pollutants results in increased abundance of [Acrolein co-treated with methacrylaldehyde co-treated with alpha-pinene co-treated with Ozone]] which results in decreased expression of and results in increased oxidation of KAT6A mRNA (PMID 32699268)
- [Acrolein co-treated with methacrylaldehyde co-treated with alpha-pinene co-treated with Ozone] results in decreased expression of KAT7 mRNA (PMID 32699268)
- [Air Pollutants results in increased abundance of [Acrolein co-treated with methacrylaldehyde co-treated with alpha-pinene co-treated with Ozone]] which results in decreased expression of KAT7 mRNA (PMID 32699268)
- [Acrolein co-treated with methacrylaldehyde co-treated with alpha-pinene co-treated with Ozone] results in decreased expression of KBTBD8 mRNA (PMID 32699268)
- [Air Pollutants results in increased abundance of [Acrolein co-treated with methacrylaldehyde co-treated with alpha-pinene co-treated with Ozone]] which results in decreased expression of KBTBD8 mRNA (PMID 32699268)
- Rotenone inhibits the reaction [Acrolein results in increased expression of KCNA5 mRNA] (PMID 22928487)
- Rotenone inhibits the reaction [Acrolein results in increased expression of KCNA5 protein] (PMID 22928487)
- [Acrolein co-treated with methacrylaldehyde co-treated with alpha-pinene co-treated with Ozone] results in decreased expression of KCNQ1OT1 mRNA (PMID 32699268)
- [Air Pollutants results in increased abundance of [Acrolein co-treated with methacrylaldehyde co-treated with alpha-pinene co-treated with Ozone]] which results in decreased expression of KCNQ1OT1 mRNA (PMID 32699268)
- [Acrolein co-treated with methacrylaldehyde co-treated with alpha-pinene co-treated with Ozone] results in increased oxidation of KCTD10 mRNA (PMID 32699268)
- [Air Pollutants results in increased abundance of [Acrolein co-treated with methacrylaldehyde co-treated with alpha-pinene co-treated with Ozone]] which results in increased oxidation of KCTD10 mRNA (PMID 32699268)
- [Acrolein co-treated with methacrylaldehyde co-treated with alpha-pinene co-treated with Ozone] results in increased oxidation of KCTD17 mRNA (PMID 32699268)
- [Air Pollutants results in increased abundance of [Acrolein co-treated with methacrylaldehyde co-treated with alpha-pinene co-treated with Ozone]] which results in increased oxidation of KCTD17 mRNA (PMID 32699268)
- [Acrolein co-treated with methacrylaldehyde co-treated with alpha-pinene co-treated with Ozone] results in increased expression of KCTD20 mRNA (PMID 32699268)
- [Air Pollutants results in increased abundance of [Acrolein co-treated with methacrylaldehyde co-treated with alpha-pinene co-treated with Ozone]] which results in increased expression of KCTD20 mRNA (PMID 32699268)
- [Acrolein co-treated with methacrylaldehyde co-treated with alpha-pinene co-treated with Ozone] results in increased oxidation of KCTD5 mRNA (PMID 32699268)
